Text mining of the figure suggests these Homo sapiens genes: SLC26A4, RUNX2

Caption: Carotenoid biosynthesis pathway.
Paper: Molecular Bases of Fruit Quality in Prunus Species: An Integrated Genomic, Transcriptomic, and Metabolic Review with a Breeding Perspective. Beatriz E. García-Gómez, et al. Int J Mol Sci. 2021 Jan;22(1):333. PMC7794732, F4
Pathway figure: Carotenoid biosynthesis pathway
